Ortholog: D-arginine utilization repressor
KEGG ortholog K21829
Symbol: dauR

[Genes in model organisms]
* Pseudomonas aeruginosa PAO1: dauR
